MNXR159368: 2-lysophosphatidylethanolamine O-acyl transferase (20:5(5Z,8Z,11Z,14Z,17Z)/18:1(9Z))

Reaction: 1-20:5(5Z,8Z,11Z,14Z,17Z)-2-lysophosphatidylethanolamine (MNXM1091657) + (9Z)-octadecenoyl-CoA (MNXM1364155) = Phosphatidylethanolamine(20:5(5Z,8Z,11Z,14Z,17Z)/18:1(9Z)) (MNXM1093903) + CoA (MNXM727276)
Not balanced or not checked.

The same reaction in each source database:
- BiGG LPEAT_EPA_OLE_sn2_c (2-lysophosphatidylethanolamine O-acyl transferase (20:5(5Z,8Z,11Z,14Z,17Z)/18:1(9Z))): Coenzyme A + Phosphatidylethanolamine(20:5(5Z,8Z,11Z,14Z,17Z)/18:1(9Z)) = Octadecenoyl-CoA (n-C18:1CoA) + 1-20:5(5Z,8Z,11Z,14Z,17Z)-2-lysophosphatidylethanolamine
